Gsta2 (MGI:MGI:95863)
Organism: Mus musculus
Type: Gene Ontology causal activity model

Annotated activities:
- Gsta2 acts causally upstream of or within response to bacterium [PMID 23012479]